1-Naphthylisothiocyanate (part 1 of 2)
Rattus norvegicus, Comparative Toxicogenomics Database, MeSH D015058

1-Naphthylisothiocyanate results in increased expression of mRNA:
- A3galt2, Aacs, Abhd11-as1, Acaca, Acacb, Acat2, Acat2l1, Ace3, Acly, Acsl3, Acss2, Acta1, Acta2, Actg1, Actn3, Adam8, Agtpbp1, Ahr, Ak1, Akr1b15, Aldh1b1, Alpl, Angpt4, Ankef1, Ankle1, Anln, Anlnl1, Ano7, Anxa13, Aoc1, Apoa1, App, Aqp4, Arhgap11a, Arhgap19, Arhgef16, Arl4d, Arpin, Arpp19, Asb5, Ascl1, Asf1b, Aspm, Atg16l2, Atp10a, Atp4a, Atp8b2, Aurkb, B3galnt1, Bard1, Basp1, Bcl10, Bcl2l11, Bcl3, Bdkrb1, Bex3, Bhlhe40, Bhlhe41, Bicc1, Bicdl1, Birc3, Birc5, Bmp3, Boc, Bok, Borcs8, Brca1, Btc, Btg3, Btnl2, Btnl7, Bub1, Bub1b, C1h11orf24, C4bpa, C7h12orf42, Calcb, Calm1, Camkmt, Capn9, Cblc, Ccdc180, Ccdc34, Ccdc68, Ccdc92, Ccl11, Ccl20, Ccl9, Ccn1, Ccn3, Ccn4, Ccna2, Ccnb1, Ccnb2, Ccnd1, Ccne1, Cd207, Cd300e, Cd44, Cd9, Cdc20, Cdc25c, Cdc42ep5, Cdc45, Cdc7, Cdca2, Cdca3, Cdca8, Cdh3, Cdhr5, Cdk1, Cdkl2, Cdkn2b, Cdkn3, Cdt1, Ceacam4, Celf5, Celsr1, Cemip, Cenpa, Cenpe, Cenpf, Cenph, Cenpi, Cenpq, Cenpt, Cenpu, Cenpw, Cep128, Cep55, Ces2, Cfap20, Cfap91, Cgas, Chaf1a, Chaf1b, Chrdl2, Chst4, Chtf18, Cip2a, Cited4, Ckap2, Ckap2l, Ckap4, Clca4l, Clcn6, Cldn23, Cldn6, Cldn7, Cldn9 (PMID 30723492)
- Clec5a, Clspn, Cltrn, Col11a1, Col6a3, Comp, Cpxm2, Creb5, Crlf1, Cryab, Cthrc1, Cxcl3, Ackr3, Cyp1b1, Cyp2b1, Cyp2c12, Cyp2c22, Cyp2c24, Cyp4f17, Cyp51, Dap, Dbf4, Dclk1, Ddc, Ddias, Defb1, Depdc1, Depdc1b, Dhcr24, Dhcr7, Dhrs9, Diaph3, Disp1, Disp2, Dlgap1, Dlgap5, Dnaaf3, Doc2a, Dpysl2, Dsg1, Dsn1, Dtl, Duoxa2, Dusp10, Dusp8, E2f1, E2f7, E2f8, Ect2, Ect2l, Efcab11, Efs, Egln3, Ehf, Elf3, Elovl6, Elovl7, Eme1, Epcip, Epdr1, Ephb3, Ephx1, Epn2, Eppk1, Ercc6l, Erg28, Erich5, Esco2, Espl1, Exo1, F11r, F2rl1, Faap20, Fabp4, Fabp5, Fads1, Fads2, Fads3, Fam131b, Fam25a, Sack1d, Fancd2, Fanci, Fasn, Fblim1, Fbln1, Fbn2, Fdft1, Fdps, Fermt1, Fgf1, Fgf23, Fgf7, Fignl1, Flnc, Flywch2, Foxm1, Fsip1, Fst, Fstl3, Fut2, Gal3st1, Gale, Gas2l3, Gca, Gem, Gfpt2, Gfra1, Gins1, Glis3, Gmnn, Gnai1, Gnat1, Gng13, Gpr176, Gpx2, Gramd2b, Grik5, Gstm1, Gstm3, Gtse1, Gucy2c, Hacd4, Haspin, Haus4, Hebp2, Hmgb2l1, Hmgcs1, Hmmr, Hmx2, Hs3st2, Hsd17b7, Htr1b, Ica1, Idi1, Ido2, Ifi47, Ifitm3, Ikbke, Il11, Incenp, Inf2, Insig1, Iqgap3, Itga2, Itga3, Itga8, Itgav, Izumo4, Jam3 (PMID 30723492)
- Junb, Kank4, Kcnk5, Kctd14, Kctd19, Kdelr3, Kif11, Kif12, Kif14, Kif15, Kif18a, Kif18b, Kif20a, Kif20b, Kif22, Kif23, Kif24, Kif2c, Kif9, Kifc1, Klf4, Kng1, Kng2, Knl1, Knstrn, Kntc1, Krt7, Krt80, Lama1, Lama5, Lamc2, Lca5, Ldlr, Lgi2, Lif, Lin9, Lman1l, Lmntd1, Lmx1a, Loxl1, Lpar1, Lpin2, Lrr1, Lrrc2, Lrrc75b, Lrriq3, Lss, Ly6g6c, M6pr, Mad2l1, Manba, Map1b, Map2, Map3k6, Map9, Mapk4, Mastl, Matn4, Mcm2, Mcm3, Mcm4, Mcm5, Mcm6, Mcub, Melk, Miga1, Mir378b, Mis18bp1, Mki67, Mknk2, Mlec, Mmp20, Mmp7, Mms22l, Mnd1, Ms4a18, Ms4a4a, Msln, Msmo1, Mst1r, Mthfd1l, Mvd, Mvk, Mybl1, Mybl2, Myh10, Myh9, Myl6, Myo16, Myo7b, Mypn, Ncapg, Ncaph, Ncmap, Ncs1, Ndc80, Neil3, Nek2l1, Neurl3, Nfkb2, Nfs1, Nkpd1, Nlrc4, Nol3, Npw, Nt5c2, Nuf2, Numbl, Nusap1, Nyap1, Odad2, Oip5, Oip5-as1, Olr1, Or10aa3, Orm1, Osbpl1a, Osmr, Pacsin1, Padi3, Paqr8, Pard6a, Parp4, Parvb, Pask, Pbk, Pcdh17, Pcdh19, Pclaf, Pcolce, Pcsk9, Pcyox1l, Pde4b, Pde5a, Pdlim1, Penk, Per2, Per3, Pfkfb4, Pgd, Phgdh, Pkmyt1, Pkp1, Pla1a, Pla2g7, Plaat5, Plekhd1, Plin3, Plk1, Plk4 (PMID 30723492)
- Plp2, Plxna3, Plxnb1, Pmf1, Pmvk, Pnpla3, Pnpla5, Pole2, Polq, Postn, Ppef1, Ppl, Ppp1r9a, Prc1, Prdm4, Prkar1b, Prok2, Prr11, Prss22, Prss35, Prss8, Prxl2a, Psat1, Psca, Psors1c2, Psrc1, Ptk2b, Ptk7, Ptprz1, Pttg1, Ptx3, Rab25, Rab44, Rab7b, Racgap1, Rad51, Rad51ap1, Rad51b, Rad54l, Ralgps1, Rasl10b, Rasl11b, Rasl12, Rbpjl, Relb, Rem2, Rexo5, Rflnb, Rfx5, Rgma, Rhbdf2, Rhbdl2, Rhob, Rhoc, Rims2, Rmi2, Rnft2, Ropn1l, Ros1, Rras, Rrm2, Sapcd1, Sapcd2, Sass6, Scara3, Scarb2, Scd, Scn2b, Scn3b, Sctr, Sdcbp2, Sec14l3, Sema3c, Septin5, Serinc2, Sfn, Sfrp1, Sgcg, Sgo2, Sh3bgr, Sh3pxd2b, Shcbp1, Shq1, Shtn1, Ska1, Ska3, Slc24a4, Slc2a2, Slc36a3, Slc41a3, Slc44a3, Slc44a5, Slc4a3, Slc5a9, Slc7a15, Slit3, Smim22, Snap91, Spag5, Spata2L, Spc24, Spc25, Spdl1, Specc1, Spint1, Spon1, Sqle, Srebf1, Srpx2, Sstr3, Stac2, Steap1, Stil, Stk32b, Stmn1, Sult4a1, Sult6b2, Sun3, Svep1, Syne4, Synj2, Synpo, Syt1, Tacc3, Tafa4, Tagln, Tat, Tcf19, Tchh, Tcim, Tcp11, Tedc1, Tfrc, Tgm1, Thbs1, Thbs3, Thrsp, Ticrr, Tk1, Tkt, Tlcd2, Tm7sf2, Tmed3, Tmem169, Tmem59l, Tmem97, Tmigd1, Tnc, Tnfaip3, Tnfaip6 (PMID 30723492)
- Tnfrsf21, Tnnt2, Tonsl, Top2a, Tpx2, Tra2a, Traip, Trim36, Trim55, Trim7, Trip13, Trmt9b, Troap, Trpm2, Trpm4, Tsc22d4, Tspan17, Tspo2, Tstd1, Tsx, Ttc39a, Ttk, Ttll10, Ttll6, Tuba1a, Tuba1b, Tuba1c, Tubb4a, Tubb4b, Tubb5, Tyms, Ube2c, Ube2t, Uchl1, Ugt2b1, Ugt2b34, Ugt2b34l1, Uhrf1, Unc5b, Vash2, Vcan, Vegfb, Vil1, Vtcn1, Vxn, Wdr62, Wee1, Wnt4, Wnt7a, Xkr5, Zbtb16, Zfp189, Zkscan1, Zmynd15, Znf750, Zscan10, Zwilch (PMID 30723492)
- Abat, Abcg1, Ablim3, Ackr3, Acp5, Actn1, Add3, Adgre1, Adh1c, Ahnak, Aida, Aif1, Akr1b1, Akr1c19, Aktip, Aldh1a7, Ano6, Anxa1, Anxa2, Anxa3, Anxa4, Anxa5, Ap1s2, Apbb1ip, Appl1, Aqp7, Arhgap9, Arl11, Arl8a, Arpc1b, Asah1, Asns, Aspn, Atp6v1d, Axl, B4galt5, B9d1, Bcl2a1, Bicd2, Bloc1s2, C11h3orf70, C1qa, C1qb, C1qc, C5ar1, C7, Camk2d, Capg, Casp1, Casp12, Casp4, Ccl5, Ccn2, Cd163, Cd200r1l, Cd24, Cd276, Cd36, Cd38, Cd48, Cd53, Cd5l, Cd63, Cd68, Cd74, Cd83, Cdc42se1, Xtbd1, Cebpd, Cemip2, Cfd, Cfp, Chsy1, Cidea, Clec4a, Clec4a1, Clec4a3, Clic1, Cmtm3, Cndp1, Cnp, Col12a1, Col1a1, Col1a2, Col3a1, Col4a1, Col4a2, Col5a1, Col5a2, Col6a1, Col6a2, Colec12, Cotl1, Crip1, Crtap, Csf1r, Ctla2a, Ctse, Ctsz, Cttnbp2nl, Cxadr, Cxcl10, Cxcl16, Cybb, Cyp2a2, Cyrib, Cystm1, Dbndd2, Dpp7, Dram1, Dusp16, Dysf, Eif4e3, Emb, Emp1, Enc1, Epb41l2, Epcam, Ezr, F2r, Fabp2, Fam43a, Fam89a, Fat1, Fbn1, Fcer1g, Fcgr1a, Fgl2, Fgr, Fhl1, Fhl2, Flna, Fmnl2, Folr2, Fstl1, Fxyd2, Fxyd5, Fxyd6, Galc, Gask1b, Gbp2, Gbp4, Gcnt1, Get1, Gja4, Glipr1, Gls, Glt8d1, Gmfg, Gna14 (PMID 25380136)
- Gnai2, Gnpda1, Gpnmb, Gpx8, Grn, Gulp1, Gzma, Hagh, Hck, Hmgcr, Hopx, Mnda, Ifi27l2a, Ifitm1, Ifrd1, Igf2r, Igfbp2, Igfbp7, Igsf6, Il2rg, Il7r, Inhbc, Inpp5d, Iqgap1, Isg20, Isyna1, Itga2b, Itgal, Itgb1, Itgb2, Itgb3, Jak2, Jdp2, Kcnj8, Klf6, Krt19, Ktn1, Laptm5, Lbh, Lcp1, Lcp2, Lgals1, Lgals2, Lgmn, Limk2, Lox, Lrrfip1, Lta4h, Ltb, Ltbp1, Lum, Lurap1l, Ly96, Magee1, Map1lc3a, Map3k8, Mfap4, Mindy3, Mmp15, Mob3a, Msn, Mt2, Mvp, Myadm, Myo1f, Myo5a, Nagk, Nap1l5, Ncor2, Ndrg1, Nectin2, Nek6, Nfkbie, Nfkbiz, Nhsl3, Nid1, Nipal2, Noct, Npdc1, Nrg1, Nupr1, Olfml3, Osgin1, Otulinl, Pamr1, Pdgfa, Pdgfra, Pea15, Pfkp, Pkd2, Pla2g12a, Pla2g4a, Plac8, Plat, Plau, Plek, Plekhh1, Plin2, Plod2, Plpp2, Plscr1, Pltp, Pmepa1, Prkcb, Prr13, Prtfdc1, Psmb9, Pstpip1, Ptafr, Pter, Ptger2, Ptgs1, Ptpn18, Ptprc, Ptpro, Ptrh1, Pxdn, Pycard, Pycr1, Rab30, Rab31, Rab32, Rbm3, Rcn1, Rcn2, Reep5, Rell1, Rgs10, Rgs2, Rgs5, Rhoq, RT1-Ba, RT1-CE5, RT1-Da, RT1-Db1, RT1-DMa, RT1-DMb, RT1-M3-1, Rtn4, S100a10, S100a11, S100a6, Scd2, Selenom, Selenow, Sema6d, Serpina7, Serpinb9, Sgcb, Sh3bgrl3 (PMID 25380136)
- Shisa3, Siglecf, Skap2, Slc15a3, Slc20a1, Slc25a4, Slc39a6, Slc43a2, Slc4a4, Slc66a3, Smc2, Smoc2, Snap23, Snap29, Soat1, Sox4, Sparc, Spsb4, Sptan1, Sri, St14, Steap4, Stk10, Tagln2, Tax1bp3, Tcf20, Tes, Tfpi2, Thbd, Timp2, Tm6sf1, Tmbim1, Tmem106a, Tmem165, Tmem178a, Tmem184b, Tmem43, Tmsb10, Tnfrsf12a, Tor4a, Tpm1, Tpm3, Tpm4, Trafd1, Trak2, Trib3, Trim24, Tspan8, Tspo, Tubb6, Tusc3, Tyrobp, U2surp-ps1, Ubd, Ugcg, Unc5cl, Vasp, Vim, Vsir, Wfdc21, Wipf1, Wls, Ywhag, Ywhaz, Zbtb4, Zdhhc13, Zdhhc2 (PMID 25380136)
- Areg, Atf3, Atf4, Cdkn1a, Cldn4, Cyp1a2, Cyp2b3, Cyp7a1, Dnaja1, Dnaja4, Dnajb1, Dnajb12, Dnajb4, Epha2, Gars1, Gclc, Gclm, Gja1, Gss, Gsta1, Gsta3, Gstp1, Hras, Hsp90aa1, Hsp90ab1, Hspa8, Hspa9, Hspb1, Hspd1, Hsph1, Iars1, Id1, Jun, Map2k3, Mars1, Nab2, Nfil3, Nfkb1, Nqo1, Plaur, Rpl10a, Rpl13, Rpl18a, Rpl26, Rpl28, Rpl30, Rpl34, Rps15, Rps16, Rps18, Rps19, Rps20, Rps27, Rps5, Rps8, Rpsa, Serpinh1, Slc1a5, Slc3a2, Slc7a1, Srxn1, Txnl1, Txnrd1, Vars1, Yars1 (PMID 20551477)
- ABCB1, Aldoa, Apex1, Asl, Btg2, Calu, Ccng1, Clu, Ctsl, Ddit3, Fga, Fgb, Gadd45a, Hspa1a, Icam1, Igfbp1, Krt18, Krt8, Lbp, Lgals3, Lpl, Mir16-2, Nfkbib, Ptma, Pvr, S100a8, S100a9, Slc2a1, Stat3, Timp1, Tnfrsf1a, Tp53, Txn1 (PMID 17522070)
- Amelx, Bet1l, Cacna1d, Chrd, Cirbp, Cyp1a1, Dnah8, Ets1, Gucy2f, Il1r1, Itgam, Kcnc2, Ms4a2, Musk, Nup58, Ocm, Olfm1, Pam, Ppp1r1c, Prkar2b, Prl8a7, Psma6, Scn1a, Serpina5, Slc1a1, Slc1a3, Socs3, Sp4, Vom2r40, Zg16, Zmym2 (PMID 12832660)
- A2m, Acox1, Bax, Bcl2, Cyp3a23-3a1, Gsta2, Gstt1, Myc, Odc1, Pcna, Rplp0, Sod2 (PMID 12883083)
- Cp, Ctss, G6pc1, Gstm2, Hmox1, Igkc, Lcn2, Mgp, Mt1a, Spp1 (PMID 18289764)
- Abcb4, Abcc3, Fas, Tnfrsf10b (PMID 14623915)
- Chuk, Ikbkb, Rela, Sele (PMID 39030796)
- Il1b, Il6, Nos2, Tnf (PMID 15135310)
- Lmcd1, Rnd1, Serpine1, Tgfb2 (PMID 23558518)
- Abcb11, Abcc2, Nr0b2 (PMID 27317372)
- Abcg5, Abcg8, Nr1i2 (PMID 27765674)
- Cxcl1, Cxcl2, Egr1 (PMID 18364083)
- CYP2B10, CYP3A4 (PMID 32198087)
- Ccl2 (PMID 25051504)
- Cyp2b2 (PMID 26365562)
- Mir122 (PMID 23143187)

1-Naphthylisothiocyanate results in decreased expression of mRNA:
- Aadacl2fm3, Abcc8, Abtb2, Acap1, Acod1, Acot12, Acot3, Acp3, Acsm3, Adamts7, Adcy10, Add2, Adgrf5, Adgrv1, Adh7, Adipor2, Agxt, Aig1, Ajm1, Akap11, Akap5, Akr1c12, Akr1c12l1, Amdhd1, Amigo1, Ang, Ang2, Angptl4, Ankrd55, Arhgef37, Arrdc3, Asb2, Astn2, Atosa, Atp1a2, Atp6v0d2, Atp8b5, Atxn1l, Atxn7l1, Bcas3, Bckdha, Btla, Clmb, Cabp2, Cacna2d3, Cacna2d4, Camk2n1, Capn13, Cavin2, Cbln3, Cbx7, Ccl24, Ccl5, Ccn5, Ccnj, Cd19, Cd226, Cd247, Cd274, Cd72, Cd79b, Cd8a, Cdk10, Cers3, Ces1d, Ces1f, Cggbp1, Chka, Chpt1, Chrna2, Chrna5, Chrne, Cimap1b, Cldn1, Clpx, Clstn3, Cngb1, Cntfr, Col4a3, Colq, Cpvl, Cracr2a, Crebzf, Crym, Ctnna3, Cxcl12, Cxxc4, Cyp2a1, Cyp2a2, Cyp2c13, Cyp2e1, Cyp2j3, Cyp3a18, Cyp4a1, Cyp4a2, Cyp4a3, Cyp4b1, Cyp4f39, Cyp4v3, Cytl1, Dab1, Dcdc2c, Decr2, Depp1, Dhrs7l1, Dkk2, Dlx4, Dnase1l2, Dstyk, Ech1, Ecm2, Edar, Efna5, Egfl6, Ehhadh, Elapor1, Eri2, Exph5, Fabp12, Fbxl7, Fcer2, Fcmr, Fgf11, Foxn3, Foxp3, Frem2, Fzd1, Fzd7, Gask1a, Gata3, Gatb, Gckr, Gcnt3, Gfi1, Gimap9, Gjc3, Gkap1, Gnat2, Gng11, Gnmt, Gp1bb, Gpat2, Gpt, Grap2, Grip2, Gstm5l, Gstm7, Gucy1b2, Gucy2g, Gzma (PMID 30723492)
- Gzmk, Gzmm, Hacl1, Hadh, Hagh, Hba-a1, Hbq1b, Hcar1, Hey1, Hlf, Hnf4g, Hoxb5, Hsd17b14, Icam5, Igf2, Igfbp5, Igh-6, Ikzf3, Ikzf4, Il12b, Inhba, Insyn1, Insyn2a, Islr, Itk, Jph3, Kat14, Kyat3, Kcna5, Kcnd3, Kcnk2, Kcnq5, Kdm5c, Klhdc7a, Klhdc8a, Ksr2, Lamp2, Lcn12, Lgi1, Lhx8, Lipo1, Lnx2, Lrrn1, Ly9, Lyst, Lzts1, Magix, Mamdc2, Map3k20, Mcpt1, Mcpt8l2, Mcpt8l3, Mef2c, Meiob, Mfrp, Mfsd8, Mir3591, Mmd2, Mme, Mpl, Mreg, Ms4a1, Mt2, Muc4, Mup4, Mup4l1, Mup5, Nat8f2, Ncr1, Neurl2, Nherf4, Nim1k, Nlrp12, Nme4, Notum, Nphs1, Nr0b2, Nrgn, Nrtn, Ntm, Nup98, Nwd2, Obp3, Oca2, Olr36, Omd, Or9s13, Papln, Paqr7, Pc, Pcnx1, Pdxp, Pex11a, Pfn3, Phkb, Pigy, Pink1, Pla2g4c, Plin4, Plin5, Pm20d2, Pnpla7, Pou2af1, Pparg, Prdm9, Prf1, Prg2, Ptpn4, Qprt, Rab30, Rapgefl1, Rbfox1, Rbm5, Ren, RGD1562699, Rgs6, Rgs9bp, Rgsl2h, Rhoh, Rnase13, Rnf144a, RT1-DOa, RT1-DOb, Rtn4rl1, Sat2, Scn2a, Scrn3, Serpina3c, Serpina7, Setd1b, Shd, Slc12a3, Slc13a2, Slc13a4, Slc1a7, Slc22a5, Slc22a6, Slc25a48, Slc29a4, Slc30a3, Slc4a1, Slc8b1, Slco1a6, Smim20, Socs2, Sorl1, St6galnac4, Stap1, Stmn3, Sult1c2 (PMID 30723492)
- Sult1c2a, Sult1c3, Sult1e1, Sult2a2, Sycp3, Synj2bp, Tafa2, Tbx21, Tcf24, Tgm4, Tgoln2, Thoc1, Tmeff2, Tmem132b, Tmem140, Tmem64, Tnfsf8, Togaram2, Topaz1, Tp53tg5, Tp73, Trhde, Trim2, Trim43a, Trpc3, Trpm6, Tymp, Tyw1, Ube2e3, Ubqln1, Ubr2, Unc119b, Ush2a, Usp24, Vnn1, Vnn3, Wfdc3, Xcl1, Zbtb8b, Zdhhc23, Zfp354a, Zfp541, Zfp69, Zmiz2, Znrf3 (PMID 30723492)
- Aadac, Aadat, Abca8a, Abcc2, Abcg5, Abcg8, Acat1, Acbd4, Acox2, Ada, Adhfe1, Adra1b, Afm, Agl, Agtr1a, Akr1c1, Akr1c3, Akr1c3l1, Aldh1b1, Aldh1l2, Amacr, Angptl3, Apmap, Apoa4, Apol9a, Apon, Arrb2, Atrn, Bdh1, Birc3, Bmf, C5h1orf210, C8g, Ca3, Ca5a, Casp7, Ccdc126, Ccnb2, Cd7, Cdkn3, Clp1, Coq10a, Cpq, Crot, Cxcl13, Cyba, Cyp26a1, Cyp2c11, Cyp2d4, Cyp2t1, Cyp3a9, Dao, Dcxr, Ddc, Depdc7, Dhrs3, Dhrs7, Dhtkd1, Dio1, Dipk2a, Dpys, Dusp6, Egf, Elovl5, Enpep, Extl1, Fabp7, Fahd1, Fbxo9, Fkbp1a, Foxa2, Ftcd, Fzd8, G0s2, G6pc1, Gc, Gcat, Gchfr, Ghr, Gk, Gls2, Gpam, Gstp3, Hal, Hao1, Hao2, Hells, Hexim1, Hjv, Hmgn5b, Hsd17b2, Hykk, Id4, Ifngr1, Igf2bp3, Igfals, Igfbp3, Il33, Inhbe, Inmt, Insig2, Ivd, Iyd, Kank1, Kmo, Kynu, L3hypdh, Lgalsl, Lin7a, Lrat, Mdh1, Meox2, Mid1ip1, Mro, Mtmr7, Nat8, Ndrg2, Nox4, Npas2, Nrep, Oat, Olr59, Otub2, Paqr9, Pdzrn3, Plekhb1, Ppp1r3b, Ppp1r3c, Prlr, Prnp, Prodh1, Prodh2, Prtg, Prune2, Ptn, Ptprd, R3hdm2, Rab40b, Rassf4, Rbl2, Rdh10, Rgn, Rgs3, Rmdn2, Rnf39, Robo2, Rsrp1, Rtp3, S1pr1, Samd11 (PMID 25380136)
- Sdr42e1, Sds, Sectm1b, Selenop, Serpina3m, Serpina4, Serpina6, Sez6, Slc17a1, Slc17a2, Slc19a2, Slc22a23, Slc22a8, Slc23a1, Slc25a13, Slc25a30, Slc39a8, Slc46a1, Slfn2, Smoc1, Srd5a1, Srr, Stac3, Stard13, Stau2, Synrg, Tkfc, Trim59, Tsc22d1, Ttc36, Ugt2b, Slc22a30, Vipr1, Xpnpep2, Zeb2, Zfp37 (PMID 25380136)
- Abcb11, Acadm, Acly, Acsl1, Cat, Cyb5r3, Cyp2d3, Fabp1, Fmo1, Gck, Gjb1, Gpx1, Gstm3, Hibadh, Lipc, Maob, Mug1, Otc, Pklr, Pygl, Slco1b2, Spin2b, Srebf1, Thrsp, Ttr, Txnrd1 (PMID 17522070)
- Egr4, Fdx1, Grin1, Hnrnpa2b1, Kif2c, Tubb2b (PMID 12832660)
- Mir190a, Mir351, Mir411, MIR704, Mir743b, Mir875 (PMID 22363424)
- Aqp5, Cdkn1b, Hspb2, Tff3, Txnip (PMID 20551477)
- Cyp7a1, Cyp8b1, Slc10a1, Slco1a1 (PMID 14623915)
- Abcb4, Abcc4 (PMID 27765674)
- Cyp27a1, SLCO1A2 (PMID 24120425)
- Sult2a1, Ugt1a1 (PMID 32198087)
- Cyp3a2 (PMID 26365562)
- Nr1h4 (PMID 25418378)
- Nr3c1 (PMID 12912871)

1-Naphthylisothiocyanate results in increased expression of protein:
- Ccl2, Cxcl2, Il1b, Tnfsf11, Vcam1, Vegfa (PMID 25051504)
- Aurkb, Cdkn1a, Incenp, Mki67 (PMID 23411599)
- Abcb11, Abcc2, Gpt (PMID 27317372)
- Icam1, Il6, Tnf (PMID 18590720)
- Abcc3, Mpo (PMID 25418378)
- CYP2B10, CYP3A4 (PMID 32198087)
- Cyp1a1 (PMID 15598703)
- Ifng (PMID 12912871)

1-Naphthylisothiocyanate affects the expression of mRNA:
- App, Bbox1, Cxcl12, Eeig2, Fos, Gngt2, Lrrc28 (PMID 25380136)
- Hspa1a, Hspa1b, Rps21 (PMID 20551477)
- A2m, Havcr1 (PMID 18289764)
- Abcb1a (PMID 30723492)
- Il1b (PMID 25051504)
- Tgfb1 (PMID 39030796)

1-Naphthylisothiocyanate results in decreased expression of protein:
- Abcb11, Abcc2, Cyp7a1, Nr1h4 (PMID 25418378)
- Slc10a1, Sult2a1, Ugt1a1 (PMID 32198087)
- Slco1a1, Slco1b2 (PMID 27317372)
- Cyp1a2 (PMID 15598703)
- Nos2 (PMID 18364083)
- Nr3c1 (PMID 12912871)

1-Naphthylisothiocyanate affects the expression of protein:
- Ccl5, Cxcl10, Il10, Lep (PMID 25051504)
- H2ax, Mki67, Top2a, Ubd (PMID 26011634)

1-Naphthylisothiocyanate results in increased activity of protein:
- Alpl, Got1 (PMID 39030796)
- Gpt (PMID 24418708)
- Mpo (PMID 18364083)

1-Naphthylisothiocyanate results in increased phosphorylation of protein:
- Mapk1, Mapk3, Stk11 (PMID 27702592)

1-Naphthylisothiocyanate results in decreased expression of mRNA alternative form:
- Mir218-1, Mir24-1, Mir337 (PMID 22363424)

1-Naphthylisothiocyanate results in increased secretion of protein:
- Alpl (PMID 27702592)

1-Naphthylisothiocyanate results in increased cleavage of protein:
- Casp3 (PMID 26011634)

1-Naphthylisothiocyanate results in increased localization of protein:
- Rela (PMID 18590720)

1-Naphthylisothiocyanate results in decreased expression of protein modified form:
- Wee1 (PMID 23411599)

Interactions in context:
- dioscin promotes the reaction [1-Naphthylisothiocyanate results in increased expression of ABCB11 mRNA] (PMID 27317372)
- dioscin promotes the reaction [1-Naphthylisothiocyanate results in increased expression of ABCB11 protein] (PMID 27317372)
- dorsomorphin inhibits the reaction [1-Naphthylisothiocyanate results in decreased expression of ABCB11 mRNA] (PMID 27702592)
- dorsomorphin inhibits the reaction [1-Naphthylisothiocyanate results in decreased expression of ABCB11 protein] (PMID 27702592)
- ginsenoside Rg1 inhibits the reaction [1-Naphthylisothiocyanate results in decreased expression of ABCB11 mRNA] (PMID 32198087)
- ginsenoside Rg1 inhibits the reaction [1-Naphthylisothiocyanate results in decreased expression of ABCB11 protein] (PMID 32198087)
- U 0126 inhibits the reaction [1-Naphthylisothiocyanate results in decreased expression of ABCB11 mRNA] (PMID 27702592)
- U 0126 inhibits the reaction [1-Naphthylisothiocyanate results in decreased expression of ABCB11 protein] (PMID 27702592)
- Ursodeoxycholic Acid inhibits the reaction [1-Naphthylisothiocyanate results in decreased expression of ABCB11 mRNA] (PMID 32198087)
- Ursodeoxycholic Acid inhibits the reaction [1-Naphthylisothiocyanate results in decreased expression of ABCB11 protein] (PMID 25418378, 32198087)
- dioscin promotes the reaction [1-Naphthylisothiocyanate results in increased expression of ABCC2 mRNA] (PMID 27317372)
- dioscin promotes the reaction [1-Naphthylisothiocyanate results in increased expression of ABCC2 protein] (PMID 27317372)
- dorsomorphin inhibits the reaction [1-Naphthylisothiocyanate results in decreased expression of ABCC2 mRNA] (PMID 27702592)
- dorsomorphin inhibits the reaction [1-Naphthylisothiocyanate results in decreased expression of ABCC2 protein] (PMID 27702592)
- ginsenoside Rg1 inhibits the reaction [1-Naphthylisothiocyanate results in decreased expression of ABCC2 mRNA] (PMID 32198087)
- ginsenoside Rg1 inhibits the reaction [1-Naphthylisothiocyanate results in decreased expression of ABCC2 protein] (PMID 32198087)
- Resveratrol inhibits the reaction [1-Naphthylisothiocyanate results in decreased expression of ABCC2 mRNA] (PMID 25418378)
- Resveratrol inhibits the reaction [1-Naphthylisothiocyanate results in decreased expression of ABCC2 protein] (PMID 25418378)
- U 0126 inhibits the reaction [1-Naphthylisothiocyanate results in decreased expression of ABCC2 mRNA] (PMID 27702592)
- U 0126 inhibits the reaction [1-Naphthylisothiocyanate results in decreased expression of ABCC2 protein] (PMID 27702592)
- Ursodeoxycholic Acid inhibits the reaction [1-Naphthylisothiocyanate results in decreased expression of ABCC2 mRNA] (PMID 25418378, 32198087)
- Ursodeoxycholic Acid inhibits the reaction [1-Naphthylisothiocyanate results in decreased expression of ABCC2 protein] (PMID 32198087)
- Resveratrol inhibits the reaction [1-Naphthylisothiocyanate results in increased expression of ABCC3 mRNA] (PMID 25418378)
- Resveratrol inhibits the reaction [1-Naphthylisothiocyanate results in increased expression of ABCC3 protein] (PMID 25418378)
- Ursodeoxycholic Acid inhibits the reaction [1-Naphthylisothiocyanate results in increased expression of ABCC3 protein] (PMID 25418378)
- dorsomorphin inhibits the reaction [1-Naphthylisothiocyanate results in increased secretion of ALPL protein] (PMID 27702592)
- Taurocholic Acid promotes the reaction [1-Naphthylisothiocyanate results in increased activity of ALPL protein] (PMID 39030796)
- Dexamethasone promotes the reaction [1-Naphthylisothiocyanate results in increased expression of CXCL1 mRNA] (PMID 18590720)
- Emodin inhibits the reaction [1-Naphthylisothiocyanate results in increased expression of CXCL1 mRNA] (PMID 18590720)
- Dexamethasone promotes the reaction [1-Naphthylisothiocyanate results in increased expression of CXCL2 mRNA] (PMID 18590720)
- Emodin inhibits the reaction [1-Naphthylisothiocyanate results in increased expression of CXCL2 mRNA] (PMID 18590720)
- [1-Naphthylisothiocyanate co-treated with 2-amino-1-methyl-6-phenylimidazo(4,5-b)pyridine] results in decreased expression of CYP1A2 protein (PMID 15598703)
